Possible Homo sapiens genes, matched automatically to the figure's text: RPS6, PSAP, EIF5A

Caption: The most abundant effect in the snrk1α1/α2 mutant in a day-night time course inducing the LES was a hyperphosphorylation of RPS6 which indicated an activated TOR signalling pathway. Typically this pathway is shut down during LES as demonstrated in the wild type phosphoproteome during extended night. A proposed model for SnRK1 regulation of TOR signalling is via interaction and phosphorylation of RAPTOR. Further unexpected effects were observed for chloroplastic phosphoproteins and the crosstalk of cytosol and mitochondria. For detailed discussion see Results and Discussion.
Paper: Quantitative phosphoproteomics reveals the role of the AMPK plant ortholog SnRK1 as a metabolic master regulator under energy deprivation. Ella Nukarinen, et al. Sci Rep. 2016;6:31697. PMC4992866, F11
Pathway figure: Quantitative phosphoproteomics reveals the role of the AMPK plant ortholog SnRK1 as a metabolic master regulator under energy deprivation
